Sodium chromate Cr 51 (USP)
KEGG drug D05252
Also called: Sodium chromate (51Cr) (JP18/INN); Rachromate (TN)

Properties:
  Formula: CrO4. 2Na
  Exact mass: 160.9040
  Mol weight: 161.97

Efficacy:
  Diagnostic aid, Radioactive agent

Classification:
  Drugs listed in the Japanese Pharmacopoeia > Chemicals

Comment:
  Diagnostic aid (blood volume determination)

Cross-references:
  CAS: 10039-53-9
  PubChem: 47206968
